Pathway figure: In Vivo Assessment of the Effects of Mono-Carrier Encapsulated Fucoxanthin Nanoparticles on Type 2 Diabetic C57 Mice and Their Oxidative Stress
Paper: In Vivo Assessment of the Effects of Mono-Carrier Encapsulated Fucoxanthin Nanoparticles on Type 2 Diabetic C57 Mice and Their Oxidative Stress. Xin Zhang, et al. Antioxidants (Basel). 2022 Oct;11(10):1976. PMC9598562, F6
Automatic matches of the figure's words to Homo sapiens gene names (unchecked): CAMK4, CAMK2G, CAMK1, CAMK1D, CAMK1G, CAMK2A, CAMK2B, CAMK2D, GNAS, ADIPOQ, PNPLA3, INSR, IGF1R, INSRR, SLC2A2, TERC, TECR, AKT1, AKT2, AKT3, PIK3CA, PIK3CB, PIK3CD, PIK3CG, PIK3R3, PIK3R4, PIK3R5, PIK3R6, PIK3R1, PIK3R2, SOD1, SOD2, SOD3

Caption: Schematic illustration of the mechanism of the regulation of CaMK and GNAs expression and the PI3K-AKT signaling pathway by encapsulated fucoxanthin nanocomplex (FZNP).
